microRNA: hsa-miR-6505-5p
Species: Homo sapiens
Database: miRTarBase
Content: experimentally tested microRNA to target interactions; genes are those of the organism named

Weak evidence from HITS-CLIP, PMID 19536157 (7):
BBOX1 RBM18 RBPMS STPG1 TBX18 TEX56P TTLL12

Weak evidence from HITS-CLIP, PMID 23313552 (5):
TM4SF1 XKR9 PPP1R11 PARP15 SHISA9

Weak evidence from HITS-CLIP, PMID 23706177 (1):
- POPDC1 (popeye domain cAMP effector 1)

Weak evidence from HITS-CLIP, PMID 23824327 (7):
KCNB1, BMP5, NPRL3, DTHD1, MCTP1, PCMTD2, CD84

Weak evidence from HITS-CLIP, PMID 24906430 (6):
- ENDOD1 (endonuclease domain containing 1)
- RLN2 (relaxin 2)
- FAM241A (family with sequence similarity 241 member A)
- OPHN1 (oligophrenin 1)
- MYBPC1 (myosin binding protein C1)
- TBX4 (T-box transcription factor 4)

Weak evidence from HITS-CLIP, PMID 27418678 (1):
- PRKAR2A (protein kinase cAMP-dependent type II regulatory subunit alpha)

Weak evidence from HITS-CLIP, PMID 28735896 (1):
- NUDCD3 (NudC domain containing 3)

Weak evidence from PAR-CLIP, PMID 20371350 (9):
ANP32E, BCL2L12, KCNJ2, KLHL28, KLHL42, NCAM2, REV3L, SERTAD3, WASF1

Weak evidence from PAR-CLIP, PMID 21572407 (8):
- HNRNPA1 (heterogeneous nuclear ribonucleoprotein A1)
- PPP2R5C (protein phosphatase 2 regulatory subunit B'gamma)
- AKAP10 (A-kinase anchoring protein 10)
- SPTLC2 (serine palmitoyltransferase long chain base subunit 2)
- KAT6A (lysine acetyltransferase 6A)
- SRSF11 (serine and arginine rich splicing factor 11)
- STOX2 (storkhead box 2)
- CCND2 (cyclin D2)

Weak evidence from PAR-CLIP, PMID 22012620 (4):
- AVL9 (AVL9 cell migration associated)
- DSTYK (dual serine/threonine and tyrosine protein kinase)
- UCP1 (uncoupling protein 1)
- VSTM5 (V-set and transmembrane domain containing 5)

Weak evidence from PAR-CLIP, PMID 22100165 (4):
CSTF2, TOX4, IFNK, STAMBP

Weak evidence from PAR-CLIP, PMID 23446348 (6):
ABHD15, HNRNPR, RPP30, SLC25A37, YWHAQ, ZFP62

Weak evidence from PAR-CLIP, PMID 23592263 (14):
- CALM2 (calmodulin 2)
- CHML (CHM like Rab escort protein)
- DYNLL2 (dynein light chain LC8-type 2)
- FNDC3A (fibronectin type III domain containing 3A)
- MKNK2 (MAPK interacting serine/threonine kinase 2)
- NFAT5 (nuclear factor of activated T cells 5)
- PPP2R1B (protein phosphatase 2 scaffold subunit Abeta)
- PSPC1 (paraspeckle component 1)
- RABEPK (Rab9 effector protein with kelch motifs)
- SET (SET nuclear proto-oncogene)
- SKI (SKI proto-oncogene)
- SUZ12 (SUZ12 polycomb repressive complex 2 subunit)
- WEE1 (WEE1 G2 checkpoint kinase)
- ZNF148 (zinc finger protein 148)

Weak evidence from PAR-CLIP, PMID 24398324 (2):
MDM2 PLEKHF2

Weak evidence from PAR-CLIP, PMID 26701625 (3):
ATRX, DAZAP1, RETREG2
